Organism: Arabidopsis thaliana
EC: 1.3.1.22

Function
Involved in a reduction step in the biosynthesis of the plant steroid, brassinolide; acts at the second step in brassinolide biosynthesis in the 5alpha-reduction of (24R)- 24-methylcholest-4-en-3-one, which is further modified to form campestanol. Can use progesterone, testosterone, androstenedione and campestenone as substrate.

Reactions catalysed
(22α)-hydroxy-campest-4-en-3-one + Hydrogen Ion + NADPH => (22α)-hydroxy-5α-campestan-3-one + NADP
Campest-4-en-3-one + Hydrogen Ion + NADPH => (5α)-campestan-3-one + NADP

Enzyme or complex: Steroid 5-alpha-reductase  (Steroid 5-alpha-reductase DET2, DET2, UniProt Q38944)